# beta-glucan degradation locus of Alteromonas macleodii (PUL0401)

Experimentally studied polysaccharide utilization locus (dbCAN-PUL).
Substrate: beta-glucan
Direction: degradation
Organism: Alteromonas macleodii
Genome: CABDWQ010000001.1, 4308631-4326179
Loci: ALT831_03772-ALT831_03780
Evidence: RNA-Seq
PMID: 30116038
CAZyme families: GH1,GH16_3,GH3
Paper: Biphasic cellular adaptations and ecological implications of Alteromonas macleodii degrading a mixture of algal polysaccharides. 30116038, ISME J. 2019 Jan;13(1):92-103. doi: 10.1038/s41396-018-0252-4. Epub 2018 Aug 16.

Algal polysaccharides are an important bacterial nutrient source and central component of marine food webs. However, cellular and ecological aspects concerning the bacterial degradation of polysaccharide mixtures, as presumably abundant in natural habitats, are poorly understood. Here, we contextualize marine polysaccharide mixtures and their bacterial utilization in several ways using the model bacterium Alteromonas macleodii 83-1, which can degrade multiple algal polysaccharides and contributes to polysaccharide degradation in the oceans. Transcriptomic, proteomic and exometabolomic profiling revealed cellular adaptations of A. macleodii 83-1 when degrading a mix of laminarin, alginate and pectin. Strain 83-1 exhibited substrate prioritization driven by catabolite repression, with initial laminarin utilization followed by simultaneous alginate/pectin utilization. This biphasic phenotype coincided with pronounced shifts in gene expression, protein abundance and metabolite secretion, mainly involving CAZymes/polysaccharide utilization loci but also other functional traits. Distinct temporal changes in exometabolome composition, including the alginate/pectin-specific secretion of pyrroloquinoline quinone, suggest that substrate-dependent adaptations influence chemical interactions within the community. The ecological relevance of cellular adaptations was underlined by molecular evidence that common marine macroalgae, in particular Saccharina and Fucus, release mixtures of alginate and pectin-like rhamnogalacturonan. Moreover, CAZyme microdiversity and the genomic predisposition towards polysaccharide mixtures among Alteromonas spp. suggest polysaccharide-related traits as an ecophysiological factor, potentially relating to distinct 'carbohydrate utilization types' with different ecological strategies. Considering the substantial primary productivity of algae on global scales, these insights contribute to the understanding of bacteria-algae interactions and the remineralization of chemically diverse polysaccharide pools, a key step in marine carbon cycling.

Genes in order:

ALT831_03772, 1-2682 (+): CAZyme, GH16_3
ALT831_03773, 2749-5694 (+): transporter, TC 1.B.14.12.2
ALT831_03774, 5831-7714 (+): transporter, TC 9.B.34.1.3
ALT831_03775, 7848-9335 (-): transporter, TC 2.A.35.1.1
ALT831_03776, 9568-12120 (-): CAZyme, GH3
ALT831_03777, 12133-13395 (-): transporter, TC 2.A.1.7.2
ALT831_03778, 13601-14959 (+): CAZyme, GH1
ALT831_03779, 14978-15979 (+): transcription factor, LacI,DBD-SUPERFAMILY + 0036955
ALT831_03780, 15981-17549 (+): transporter, TC 2.A.1.1.3